Toll-like receptor 3 (TLR3, UniProt O15455)

Organism: Homo sapiens

Regulation
Double-Stranded RNA activates (+) Toll-like receptor 3
Toll-like receptor 3 activates (+) MYD88,IRAK (myddosome)

Function
Key component of innate and adaptive immunity. TLRs (Toll-like receptors) control host immune response against pathogens through recognition of molecular patterns specific to microorganisms. TLR3 is a nucleotide-sensing TLR which is activated by double-stranded RNA, a sign of viral infection. Acts via the adapter TRIF/TICAM1, leading to NF-kappa-B activation, IRF3 nuclear translocation, cytokine secretion and the inflammatory response.